flavonoid di-C-glucosylation (part 2 of 2)

Organisms with evidence: Citrus x clementina, Citrus hanaju, Citrus japonica, Citrus sinensis, Citrus trifoliata, Citrus unshiu
Source: PlantCyc 17.0

Reactions in order (part 2 of 2):
7. UDP-α-D-glucose + 3-C-glucosyl-2,4,4',6-tetrahydroxydibenzoylmethane => 3,5-di-C-glucosyl-2,4,4',6-tetrahydroxydibenzoylmethane + UDP + H+ (EC 2.4.1; RXN-18727)
   enzyme: 3-C-glucosyl-2,4,4',6-tetrahydroxydibenzoylmethane 5-C-glucosyltransferase [Citrus japonica], encoded by CGT; evidence: PMID 28370711, 23246521. Note: Citrus plants contain a large amount of C-glycosylflavonoids in their fruits and leaves, including both mono- and di-C-glucosides [PMID 11397442, 17960080]. These compounds are formed from flavonoids by the action of C-glycosyltransferases (CGTs). A search of the EST database of citrus plants using a buckwheat CGT gene as a query identified several candidates that were highly similar to each other. Using primers designed based on these sequences, a GCT gene was amplified from a Citrus japonica (Kumquat) cDNA library. The deduced amino acid sequence of the kumquat CGT gene is more than 98% identical to CGTs from othe citrus trees, and 48% and 44% identical to the enzymes from rice and buckwheat, respectively. The gene was cloned with a His6 tag and expressed in Escherichia coli, and the recombinant protein was purified. When assayed with the flavanone 2-hydroxynaringenin, C-glucosylation activity was observed. The enzyme does not act directly on 2-hydroxynaringenin, but on its open-circular form 1-(4-hydroxyphenyl)-3-(2,4,6-trihydroxyphenyl)propane-1,3-dione, which exists in equilibrium with 2-hydroxynaringenin. In acidic conditions the product of this glycosylation undergoes dehydration to form vitexin and isovitexin This conversion is probably the result of the activity of another enzyme. The second C-glucosylation appears to also require the open circular form, as the enzyme does not act on vitexin and isovitexin. The product of this second glucosylation also undergoes dehydration under acidic conditions, forming vicenin-2. The results indicate that the citrus CGT is able to catalyze both the first C-glucosylation and the successive second C-glucosylation of flavonoids. In addition to its activity against the open circular forms of 2-hydroxyflavanones such as 2-hydroxynaringenin and 2,5,7-trihydroxyflavanone, the enzyme was also active against flavonoids having 2',4',6'-trihydroxyacetophenone-like structures such as phloretin, 2,4,6-trihydroxybenzophenone, 2',4',6'-trihydroxyacetophenone, 2,4,6-trihydroxybenzaldehyde, and maclurin, although with 2',4',6'-trihydroxyacetophenone, 2,4,6-trihydroxybenzaldehyde, and maclurin the enzyme formed only mono-C-glucosides. UDP-xylose could be used as an alternative sugar donor. The enzyme did not act on compounds without the 2',4',6'-trihydroxyacetophenone structure, such as (2S)-naringenin, apigenin, quercetin, isoliquiritigenin, n-propyl gallate, and 2,4'-dihydroxyacetophenone. Expression of the enzyme in Escherichia coli resulted in conversion of both 2-hydroxynaringenin and phloretin to their respective di-C-glucosides. Expression of the gene was detected in all of the plant organs included in the analyses, but particularly in the leaves and the flowers.
8. 3,5-di-C-glucosyl-2,4,4',6-tetrahydroxydibenzoylmethane => vicenin-2 + H2O (EC 4.2.1.M14; RXN-18730)
   no enzyme is linked to this step in the database
9. 3-C-glucosyl-2,4,4',6-tetrahydroxydibenzoylmethane <=> 6-C-glucosyl-2-hydroxynaringenin (RXN-18753; spontaneous)
   follows step 6
10. 3-C-glucosyl-2,4,4',6-tetrahydroxydibenzoylmethane => isovitexin + H2O (EC 4.2.1; RXN-14076)
   enzyme: 2-hydroxynaringenin-6C-glucoside dehydratase [Oryza sativa], gene not recorded; evidence: PMID 19411659. Note: A protein activity that converts 2-hydroxyflavanone-C-glucosides to their corresponding 6C-glucosides. It is 2-hydroxyflavanone-C-glucoside dehydratase which is also present in etiolated wheat seedlings, another species that accumulates 6C-glucosides. This enzyme is necessary for the completion of flavone-C-glycoside biosynthesis.
   follows step 6
11. 3-C-glucosyl-2,4,4',6-tetrahydroxydibenzoylmethane => vitexin + H2O (EC 4.2.1; RXN-11686)
   enzyme: 2-hydroxyflavanone-C-glucoside dehydratase [Oryza sativa], gene not recorded; evidence: PMID 19411659. Note: A protein activity that converts 2-hydroxyflavanone-C-glucosides to their corresponding 6C-glucosides. It is 2-hydroxyflavanone-C-glucoside dehydratase which is also present in etiolated wheat seedlings, another species that accumulates 6C-glucosides. This enzyme is necessary for the completion of flavone-C-glycoside biosynthesis.
   follows step 6
12. (E)-4-coumaroyl-CoA + NADPH + H+ => dihydro-4-coumaroyl-CoA + NADP+ (EC 1.3.1.117; RXN-11467)
   enzyme: NADPH:p-coumaroyl-CoA oxidoreductase [Malus pumila], gene not recorded; evidence: PMID 20356611. Note: The enzyme extracts of leaves of Malus pumila were able to reduce 4-coumaroyl-CoA to p-dihydrocoumaroyl-CoA in the presence of NADPH, and with FAD the reaction was reversible. The molecular cloning of this enzyme is under investigation.
   follows step 1
13. dihydro-4-coumaroyl-CoA + 3 malonyl-CoA + 3 H+ => phloretin + 4 coenzyme A + 3 CO2 (EC 2.3.1.74; RXN-11468)
   enzyme: chalcone synthase [Malus domestica], encoded by CHS. Note: A cDNA clone was isolated from Malus x domestica and recombinantly expressed in E.coli, the expressed protein was purified and characterized. The gene encoded an enzyme that was a chalcone synthase and it is one of the four isoforms found in Malus x domestica. The enzyme catalyzed the conversion of p-dihydrocoumaroyl-CoA to phloretin and naringenin.
14. UDP-α-D-glucose + phloretin => nothofagin + UDP + H+ (EC 2.4.1.360; RXN-18724)
   enzyme: phloretin 3'-C-glucosyltransferase [Citrus japonica], encoded by CGT; evidence: PMID 28370711, 23246521. Note: Citrus plants contain a large amount of C-glycosylflavonoids in their fruits and leaves, including both mono- and di-C-glucosides [PMID 11397442, 17960080]. These compounds are formed from flavonoids by the action of C-glycosyltransferases (CGTs). A search of the EST database of citrus plants using a buckwheat CGT gene as a query identified several candidates that were highly similar to each other. Using primers designed based on these sequences, a GCT gene was amplified from a Citrus japonica (Kumquat) cDNA library. The deduced amino acid sequence of the kumquat CGT gene is more than 98% identical to CGTs from othe citrus trees, and 48% and 44% identical to the enzymes from rice and buckwheat, respectively. The gene was cloned with a His6 tag and expressed in Escherichia coli, and the recombinant protein was purified. When assayed with the flavanone 2-hydroxynaringenin, C-glucosylation activity was observed. The enzyme does not act directly on 2-hydroxynaringenin, but on its open-circular form 1-(4-hydroxyphenyl)-3-(2,4,6-trihydroxyphenyl)propane-1,3-dione, which exists in equilibrium with 2-hydroxynaringenin. In acidic conditions the product of this glycosylation undergoes dehydration to form vitexin and isovitexin This conversion is probably the result of the activity of another enzyme. The second C-glucosylation appears to also require the open circular form, as the enzyme does not act on vitexin and isovitexin. The product of this second glucosylation also undergoes dehydration under acidic conditions, forming vicenin-2. The results indicate that the citrus CGT is able to catalyze both the first C-glucosylation and the successive second C-glucosylation of flavonoids. In addition to its activity against the open circular forms of 2-hydroxyflavanones such as 2-hydroxynaringenin and 2,5,7-trihydroxyflavanone, the enzyme was also active against flavonoids having 2',4',6'-trihydroxyacetophenone-like structures such as phloretin, 2,4,6-trihydroxybenzophenone, 2',4',6'-trihydroxyacetophenone, 2,4,6-trihydroxybenzaldehyde, and maclurin, although with 2',4',6'-trihydroxyacetophenone, 2,4,6-trihydroxybenzaldehyde, and maclurin the enzyme formed only mono-C-glucosides. UDP-xylose could be used as an alternative sugar donor. The enzyme did not act on compounds without the 2',4',6'-trihydroxyacetophenone structure, such as (2S)-naringenin, apigenin, quercetin, isoliquiritigenin, n-propyl gallate, and 2,4'-dihydroxyacetophenone. Expression of the enzyme in Escherichia coli resulted in conversion of both 2-hydroxynaringenin and phloretin to their respective di-C-glucosides. Expression of the gene was detected in all of the plant organs included in the analyses, but particularly in the leaves and the flowers.
   enzyme: phloretin 3-C-glucosyltransferase [Fagopyrum esculentum], encoded by UGT708C1. Note: The enzymatic activity to C-glucosylate 2-hydroxyflavanones in 6C and 8C position of the A-ring was detected in crude enzyme extracts of Fagopyrum esculentum. The protein was partially purified and biochemically characterized. The C-glycosyl glucosyltransferase was shown to catalyze the formation of 6C-glucosyl-2-hydroxynaringenin and 8C-glucosyl-2-hydroxynaringenin from the respective 2-hydroxylated naringenin precursors. It also carried out the 6C- and 8C-glucosylation of 2,5,7-trihydroxyflavanone (open tautomeric form) to generate 6C-glucosyl-2,5,7-trihydroxyflavanone and 8C-glucosyl-2,5,7-trihydroxyflavanone, respectively.
   enzyme: phloretin 3-C-glucosyltransferase [Oryza sativa], encoded by CGT; evidence: PMID 19411659. Note: A protein fraction from rice tissues with C-glycosyltransferase activity was chromatographically purified, and sequenced. The protein sequence was blasted against the rice genome and the corresponding gene isolated and cloned. The gene named OsCGT belongs to the O-glycosyltransferase family, but specifically C-glycosylates and has negligible O-glycosyltransferase activity.
15. UDP-α-D-glucose + nothofagin => 3',5'-di-C-glucosylphloretin + UDP + H+ (EC 2.4.1; RXN-18725)
   enzyme: nothofagin 5'-C-glucosyltransferase [Citrus japonica], encoded by CGT; evidence: PMID 28370711, 23246521. Note: Citrus plants contain a large amount of C-glycosylflavonoids in their fruits and leaves, including both mono- and di-C-glucosides [PMID 11397442, 17960080]. These compounds are formed from flavonoids by the action of C-glycosyltransferases (CGTs). A search of the EST database of citrus plants using a buckwheat CGT gene as a query identified several candidates that were highly similar to each other. Using primers designed based on these sequences, a GCT gene was amplified from a Citrus japonica (Kumquat) cDNA library. The deduced amino acid sequence of the kumquat CGT gene is more than 98% identical to CGTs from othe citrus trees, and 48% and 44% identical to the enzymes from rice and buckwheat, respectively. The gene was cloned with a His6 tag and expressed in Escherichia coli, and the recombinant protein was purified. When assayed with the flavanone 2-hydroxynaringenin, C-glucosylation activity was observed. The enzyme does not act directly on 2-hydroxynaringenin, but on its open-circular form 1-(4-hydroxyphenyl)-3-(2,4,6-trihydroxyphenyl)propane-1,3-dione, which exists in equilibrium with 2-hydroxynaringenin. In acidic conditions the product of this glycosylation undergoes dehydration to form vitexin and isovitexin This conversion is probably the result of the activity of another enzyme. The second C-glucosylation appears to also require the open circular form, as the enzyme does not act on vitexin and isovitexin. The product of this second glucosylation also undergoes dehydration under acidic conditions, forming vicenin-2. The results indicate that the citrus CGT is able to catalyze both the first C-glucosylation and the successive second C-glucosylation of flavonoids. In addition to its activity against the open circular forms of 2-hydroxyflavanones such as 2-hydroxynaringenin and 2,5,7-trihydroxyflavanone, the enzyme was also active against flavonoids having 2',4',6'-trihydroxyacetophenone-like structures such as phloretin, 2,4,6-trihydroxybenzophenone, 2',4',6'-trihydroxyacetophenone, 2,4,6-trihydroxybenzaldehyde, and maclurin, although with 2',4',6'-trihydroxyacetophenone, 2,4,6-trihydroxybenzaldehyde, and maclurin the enzyme formed only mono-C-glucosides. UDP-xylose could be used as an alternative sugar donor. The enzyme did not act on compounds without the 2',4',6'-trihydroxyacetophenone structure, such as (2S)-naringenin, apigenin, quercetin, isoliquiritigenin, n-propyl gallate, and 2,4'-dihydroxyacetophenone. Expression of the enzyme in Escherichia coli resulted in conversion of both 2-hydroxynaringenin and phloretin to their respective di-C-glucosides. Expression of the gene was detected in all of the plant organs included in the analyses, but particularly in the leaves and the flowers.

Genes (24): LE4CL-1, 4CL5, Sb04g005210, LOC_Os02g08100.1, 4CL2, 4CL1, Pavirv00037939m, 4CL3, CNL, PKS, CHS-A, AT5G13930, PKS1, PKS3, CHS, Lj5g0014981, AT3G55120, AT5G66220, CHI1, Lj5g0004759, OJ1754_E06, CYP93G2, CGT, UGT708C1
